Regulator: GUCY1B1
Type: protein
Organism: Homo sapiens
Identifier: Q02153
Protein name: Guanylate cyclase soluble subunit beta-1

Targets:
1. GUCY1B1 is a component of GUCY1A2-B3 (complex). PMID 10977868
2. GUCY1B1 is a component of GUCY1A3-B3 (complex). PMID 10977868